Candidate Homo sapiens genes, from OCR of the figure and alias matching: TLR4, LBP, MYD88, CD14, TNF

Caption: 1,8-cineol downregulates LPS-induced inflammation by blocking both NF-κB translocation and JNK pathway activation (Modified from Greiner et al. 2013 []). 1,8-cineol prevents the separation of IκB and NF-κBp65/p55 and then blocks NF-κB translocation from the cytoplasm to the nucleus, thus acting as a transcription factor for the expression of inflammation-related cytokines such as TNF-α and IL-8. : to inhibit the follow action.
Paper: Usage of Natural Volatile Organic Compounds as Biological Modulators of Disease. Min-Hee Kim, et al. Int J Mol Sci. 2021 Sep;22(17):9421. PMC8430758, F4
Pathway figure: Usage of Natural Volatile Organic Compounds as Biological Modulators of Disease
